Curated chemical-gene interactions, Comparative Toxicogenomics Database
Organism: Rattus norvegicus

Interactions in context:
- UGT2B15 protein results in increased metabolism of the compound (PMID 7574722)

Compound: 4-benzylphenol (MeSH C031961)
